Reaction: NADP+ + 11-Dehydrocorticosterone <-> Unknown + H+ + NADPH (SABIO-RK)

Mesocricetus auratus: 11beta-hydroxysteroid dehydrogenase (EC 1.1.1.146), HSD11B1 (Q6R0J2). Source: Purification and characterization of hamster liver microsomal 7alpha-hydroxycholesterol dehydrogenase. Similarity to type I 11beta-hydroxysteroid dehydrogenase (PMID 9632680).
  NADP+ + 11-Dehydrocorticosterone => Unknown + H+ + NADPH; tissue liver